HOXA1 (homeobox A1)
Signalling relations curated in SPIKE. Organism: Homo sapiens.

Upstream: MIR10A inhibits (-) HOXA1. activity assay [Garzon 2006, PMID 16549775]
Upstream: KMT2A activates (+) HOXA1 [Guenther 2005, PMID 15941828]
Upstream: KMT2A regulates (effect not stated) HOXA1 by transcription regulation [Guenther 2005, PMID 15941828]
Upstream: RARA regulates (effect not stated) HOXA1 by transcription regulation [Balmer 2005, PMID 16081280]
Interacts with: PBX1 [PMID 11278854]; LPXN (IP) [PMID 16189514]; TRIP6 (IP) [PMID 16189514, 16713569]; CHIC2 (IP) [PMID 16189514]; GRN (IP) [PMID 16189514, 16713569]; PRNP [PMID 18482256]; PLSCR1 (IP) [PMID 16189514, 16713569]; PKNOX1 (IP) [PMID 16189514]; KRTAP4-12 (IP) [PMID 16189514, 16713569]; MDFI (IP) [PMID 16189514, 16713569]; TRAPPC6A (Y2H) [PMID 16189514]; EFEMP2 (IP) [PMID 16189514, 16713569]